MNXR186187: reaction in the MetaNetX namespace

Reaction: CO2 + a long-chain alkane = hn + a long-chain fatty acid
Not balanced or not checked.

The same reaction in each source database:
- ModelSEED rxn45244: H+ + hn + Long-Chain-Fatty-Acids = CO2 + Long-Chain-Alkanes
